MNXR101192: Lysophospholipase L2 (2-acylglycerophosphoglycerol, n-C14:1)

Reaction: sn-glycero-3-phospho-(1'-rac-glycerol) (MNXM1106891) + (9E)-tetradecenoic acid (MNXM1364443) = 2-Acyl-sn-glycero-3-phosphoglycerol (n-C14:1) (MNXM3452) + H2O (WATER)
Mass and charge balanced.
Compounds:
- sn-glycero-3-phospho-(1'-rac-glycerol) (MNXM1106891; chebi:84515), C6H14O8P, charge -1, SMILES O=P([O-])(OCC(O)CO)OC[C@H](O)CO
- (9E)-tetradecenoic acid (MNXM1364443; chebi:131381), C14H26O2, charge 0, SMILES CCCC/C=C/CCCCCCCC(=O)O
- 2-Acyl-sn-glycero-3-phosphoglycerol (n-C14:1) (MNXM3452; biggM:2agpg141), C20H38O9P, charge -1, SMILES CCCCCCC=CCCCCCC(=O)OCC(O)COP(=O)([O-])OCC(O)CO
- H2O (WATER; mnx:WATER), H2O, charge 0, SMILES [H]O[H]

The same reaction in each source database:
- BiGG LPLIPAL2G141 (Lysophospholipase L2 (2-acylglycerophosphoglycerol, n-C14:1)): Glycerophosphoglycerol + H+ + Tetradecenoate (n-C14:1) = 2-Acyl-sn-glycero-3-phosphoglycerol (n-C14:1) + H2O H2O
